CMP-3-deoxy-D-manno-octulosonate biosynthesis in Escherichia coli (strain K12)

Class: Nucleotide-sugar biosynthesis

Sub-pathway: CMP-3-deoxy-D-manno-octulosonate from 3-deoxy-D-manno-octulosonate and CTP
Step 1 of 1: 3-deoxy-manno-octulosonate cytidylyltransferase, gene kdsB (b0918), UniProt P04951, EC 2.7.7.38
  3-deoxy-alpha-D-manno-oct-2-ulosonate + CTP = CMP-3-deoxy-beta-D-manno-octulosonate + diphosphate [RHEA:23448]
  Cofactors: Mg(2+)
  Location: Cytoplasm
  Evidence for the pathway: by sequence model
